A drug

Properties
Formula: 2H3PO4. C5H9N3
Exact mass: 307.0334
Mol weight: 307.14

Efficacy
Stimulant (gastric secretory)

Targets
HRH1
HRH2
HRH3

Pathways of the targets
Neuroactive ligand-receptor interaction (hsa04080)
Gastric acid secretion (hsa04971)

Name of this drug: Histamine phosphate (USP)
KEGG drug D04445

Classification
Anatomical Therapeutic Chemical (ATC) classification > V VARIOUS > V04 DIAGNOSTIC AGENTS > V04C OTHER DIAGNOSTIC AGENTS > V04CG Tests for gastric secretion > V04CG03 Histamine phosphate
Target-based classification of drugs > G Protein-coupled receptors > Rhodopsin family > Histamine > HRH1
Target-based classification of drugs > G Protein-coupled receptors > Rhodopsin family > Histamine > HRH2
Target-based classification of drugs > G Protein-coupled receptors > Rhodopsin family > Histamine > HRH3

Comment
ATC code: V04CG03
Product: D04445<US>

Cross-references
CAS: 51-74-1
PubChem: 47206315
ChEBI: 51193
LigandBox: D04445
J-GLOBAL: J231.453C
